Organism: Homo sapiens
Source: UniProt tissue, tissue

Members (3):
- DUOX1, DUOX2, WNT5A

Category: Thyrocytes